A compound

Properties:
Formula: C6H12N2O4S2
Exact mass: 240.0238
Mol weight: 240.31

Reactions:
this compound + 2 Glutathione <=> Glutathione disulfide + 2 Cysteine (R01109, EC 1.8.4.4)

Classification:
Compounds with biological roles > Peptides > Amino acids > Other amino acids

This compound is Cystine.
KEGG compound C01420
Also called: Dicysteine; alpha-Diamino-beta-dithiolactic acid

Cross-references:
CAS: 923-32-0
PubChem: 4607
ChEBI: 17376
J-GLOBAL: J237.163D
